pgm5 (ZFIN:ZDB-GENE-060503-838)
Organism: Danio rerio
Type: Gene Ontology causal activity model

Annotated activities:
- pgm5 acts causally upstream of or within myofibril assembly [mutant phenotype: PMID 24963132]
- pgm5 acts causally upstream of or within striated muscle tissue development [mutant phenotype: PMID 24963132]